Pathway regulating MSC osteogenic differentiation
Signaling Pathways Driving MSC Osteogenesis: Mechanisms, Regulation, and Translational Applications. Liuqing Wang, et al. Int J Mol Sci. 2025 Feb;26(3). PMC11818554, F7

Overview of the pathway regulating MSC osteogenic differentiation. Wnt = wingless/int; BMP = bone morphogenetic protein; TGF = transforming growth factor; PTH = parathyroid hormone; HH = hedgehog; IGF = insulin-like growth factor; DVL = dishevelled; FZD = frizzled; BMPR = BMP receptor; TRAF = TNF receptor-associated factor; TGF-βR = TGF-β receptor; Gα = G protein alpha subunit; PTCH = patched; SMO = smoothened; IGFR = IGF receptor; PLC = phospholipase C; TAK1 = TGF-β-activated kinase 1; IRS = insulin receptor substrate; PIP3 = phosphatidylinositol (3,4,5)-trisphosphate; MEK = MAPK/ERK kinase; MAPK = mitogen-activated protein kinase; PKA = protein kinase A; PKC = protein kinase C; AKT = protein kinase B; ERK = extracellular signal-regulated kinase; CREB = cAMP response element-binding protein; CITED = cbp/p300 interacting transactivator with ED-rich tail; ATF4 = activating transcription factor 4; TCF/LEF = T cell factor/lymphoid enhancer factor; Cbfbeta = core binding factor β; SBE = SMAD binding element; RUNX2 = runt-related transcription factor 2; GLI = GLI family zinc finger; AP1 = activator protein 1; FOXO = forkhead box O. The figures are created with BioGDP.com

Candidate Homo sapiens genes, from OCR of the figure and alias matching: PTH, SMO, CTNNB1, SMAD2, ATF4, RUNX2
